Disease: Immunodeficiency with hyper-IgM
KEGG disease H00086
Category: Immune system disease

There are three major categories of antibody deficiencies: (a) defects in early B cell development, (b) hyper-IgM syndromes (also called class switch recombination defects), and (c) common variable immunodeficiency (CVID). Category (b), hyper-IgM syndrome (HIM), represents a group of distinct entities characterized by defective normal or elevated IgM in the presence of diminished IgG and IgA levels. Seventy per cent of the cases are X-linked in inheritance, and others are autosomal recessive. In the autosomal recessive hyper IgM syndromes, the problem lies in the nucleotide-editing enzymes AICD or UNG. These enzymes are only present in the germinal center B cells, and defects in either disrupt B-cell development and antibody production. Patients with these syndromes typically have recurrent bacterial infections and often have lymphoid hyperplasia.

## Genes
* (HIGM1) CD40LG (CD40 ligand)
* (HIGM2) AICDA (activation induced cytidine deaminase)
* (HIGM3) CD40 (CD40 molecule)
* (HIGM5) UNG (uracil DNA glycosylase)

## Pathways
* Intestinal immune network for IgA production (hsa04672)
* Base excision repair (hsa03410)
* NF-kappa B signaling pathway (hsa04064)

## Networks
* Base excision repair (nt06504)
* TNF signaling (nt06516)

## Parent group
* Combined immunodeficiency
* Disorders of adaptive immunity
* Primary immunodeficiency disease

## Classification
* Human diseases in ICD-11 classification > 04 Diseases of the immune system > Primary immunodeficiencies > 4A01  Primary immunodeficiencies due to disorders of adaptive immunity
* Pathway-based classification of diseases > Replication, repair and transcription > nt06504  Base excision repair
* Pathway-based classification of diseases > Signal transduction > nt06516  TNF signaling

## Cross-references
* ICD-11: 4A01.05
* MeSH: D053306 D053307
* OMIM: 308230 605258 606843 608106

## References
* Kumar A et al. Current perspectives on primary immunodeficiency diseases. Clin Dev Immunol 13:223-59 (2006) doi:10.1080/17402520600800705
* Morra M et al. Genetic diagnosis of primary immune deficiencies. Immunol Allergy Clin North Am 28:387-412, x (2008) doi:10.1016/j.iac.2008.01.004
* Hubbard N et al. Targeted gene editing restores regulated CD40L function in X-linked hyper-IgM syndrome. Blood 127:2513-22 (2016) PMID:26903548 [CD40LG]
* Revy P et al. Activation-induced cytidine deaminase (AID) deficiency causes the autosomal recessive form of the Hyper-IgM syndrome (HIGM2). Cell 102:565-75 (2000) PMID:11007475 [AICDA]
* Revy P et al. Normal CD40-mediated activation of monocytes and dendritic cells from patients with hyper-IgM syndrome due to a CD40 pathway defect in B cells. PMID:9842907 [CD40]
* Imai K et al. Human uracil-DNA glycosylase deficiency associated with profoundly impaired immunoglobulin class-switch recombination. Nat Immunol 4:1023-8 (2003) PMID:12958596 [UNG]
